Reaction: 1,2-diacyl-sn-glycerol 3-phosphate phosphohydrolase
KEGG reaction R02239

[Equation]
Phosphatidate + H2O <=> 1,2-Diacyl-sn-glycerol + Orthophosphate

[Compounds]
H2O (C00001, H2O)
Orthophosphate (C00009, H3PO4)
Phosphatidate (C00416, C5H7O8PR2)
1,2-Diacyl-sn-glycerol (C00641, C5H6O5R2)

[Substrate-product pairs]
Phosphatidate / 1,2-Diacyl-sn-glycerol (RC00017)

[Pathways]
Glycerolipid metabolism (map00561)
Glycerophospholipid metabolism (map00564)
Metabolic pathways (map01100)
Biosynthesis of secondary metabolites (map01110)

[Modules]
Triacylglycerol biosynthesis (M00089)

[Enzymes]
phosphatidate phosphatase (EC 3.1.3.4)
Transferred to (EC 3.1.3.81)

[Orthologs]
phospholipid phosphatase (PLPP1_2_3, K01080): human PLPP1, PLPP2, PLPP3
phosphatidate phosphatase LPIN (LPIN, K15728): human LPIN1, LPIN3, LPIN2; budding yeast PAH1; Arabidopsis PAH1, PAH2
diacylglycerol diphosphate phosphatase / phosphatidate phosphatase (DPP1, DPPL, K18693): human PLPP4, PLPP5; budding yeast DPP1, LPP1; Arabidopsis LPP2, PAP1, LPP3, LPP4

[Comment]
following after R09644 (ec 3.1.3.81)

[Cross-references]
RHEA: 27432
